Kinetic measurements of one enzymatic reaction
Mycobacterium tuberculosis: glucokinase (EC 2.7.1.2), ppgK (A5U654). Source: Purification of polyphosphate and ATP glucose phosphotransferase from Mycobacterium tuberculosis H37Ra: evidence that poly(P) and ATP glucokinase activities are catalyzed by the same enzyme (PMID 8381043).
  - forward direction; pH 8.6, 30 °C; Km(dATP) 0.00143 M, kcat/Km(dATP) 4.3e+04 M^-1 s^-1, kcat 61.5 s^-1, concentration(D-Glucose) 0.0138 M

Reaction: dATP + D-Glucose <-> dADP + D-Glucose 6-phosphate (SABIO-RK)